Organism: Lactococcus lactis subsp. cremoris (strain MG1363)

Member: N-acetylmuramic acid 6-phosphate etherase, gene murQ (llmg_1427), UniProt A2RL43, EC 4.2.1.126
  N-acetyl-D-muramate 6-phosphate + H2O = N-acetyl-D-glucosamine 6-phosphate + (R)-lactate [RHEA:26410]
  Evidence for the pathway: by sequence model

Pathway: N-acetylmuramate degradation (amino-sugar metabolism) in Lactococcus lactis subsp. cremoris (strain MG1363).
